Automatic matches of the figure's words to Homo sapiens gene names (unchecked): STAT3, IL6, ERFE

Caption: Central role of hepcidin in regulation of iron metabolism. Hepcidin regulates iron absorption, iron recycling, and iron released from stores. Hepcidin expression is enhanced by iron regulatory pathway (blue arrow) and inflammatory cytokines (violet arrow) and suppressed by erythropoiesis (red arrow). *Enhanced in polycythemia vera, **suppressed in polycythemia vera, BMP bone morphogenic protein, IL-6 interleukin-6, STAT3 signal transducer and activator of transcription 3
Paper: Dysregulated iron metabolism in polycythemia vera: etiology and consequences. Yelena Z. Ginzburg, et al. Leukemia. 2018;32(10):2105-2116. PMC6170398, F2
Pathway figure: Central role of hepcidin in regulation of iron metabolism
